Compound: Acyldolichol
KEGG compound C01884

[Properties]
- Formula: C21H35O2R(C5H8)n

[Reactions]
- Phosphatidylcholine + Dolichol <=> Acyldolichol + 1-Acyl-sn-glycero-3-phosphocholine (R04227, EC 2.3.1.83)

[Classification]
- Lipids > PR  Prenol lipids > PR03 Polyprenols > PR0307 Dolichols

[Comment]
- Generic compound in reaction hierarchy

[Cross-references]
- PubChem: 4997
- ChEBI: 16030
